3,8-divinyl-chlorophyllide a biosynthesis I (aerobic, light-dependent)

Organism: Arabidopsis thaliana
Source: AraCyc 15.0

Identifier: CHLOROPHYLL-SYN
Synonyms: light-dependent aerobic 3,8-divinyl-chlorophyllide a biosynthesis I; light-dependent aerobic chlorophyllide a biosynthesis I
Pathway class: Chlorophyllide a Biosynthesis
Linked pathways: protoporphyrin IX -> heme biosynthesis I (aerobic); uroporphyrinogen-III -> tetrapyrrole biosynthesis I (from glutamate); chlorophyllide a -> chlorophyll cycle -> chlorophyll a biosynthesis II -> chlorophyll a biosynthesis I
Evidence: experimental
References: PMID 15632054

Summary:
General Background

Chlorophyll is a green photosynthetic pigment found in photosynthetic plants, algae, and bacteria. Its name is derived from ancient Greek: chloros = green and phyllon = leaf. Chlorophyll absorbs mostly in the blue and, to a lesser extent, red portions of the electromagnetic spectrum, hence its intense green color. There are several variants of chlorophyll (for example, see chlorophyll cycle for the biosynthesis of chlorophyll b and bacteriochlorophyll a biosynthesis for the biosynthesis of bacteriochlorophyll a). This pathway describes the formation of chlorophyllide a, an important intermediate in the biosynthesis of all chlorophylls.

About This Pathway

The biosynthetic pathway of chlorophylls begins with the condensation of eight molecules of 5-aminolevulinate (ALA, originating from L-glutamate) to uroporphyrinogen-III, the first cyclic tetrapyrrole (see tetrapyrrole biosynthesis I (from glutamate)). This compound is then sequentially converted to protoporphyrin IX, which is the branch-point intermediate to hemes and chlorophylls. The incorporation of Mg2+ into protoporphyrin IX occurs at the next step, resulting in the formation of Mg-protoporphyrin (MgP). A methyl transferase subsequently converts MgP into magnesium-protoporphyrin IX 13-monomethyl ester (MgPMME), which is the substrate for a cyclase reaction, involving molecular oxygen. The cyclase forms 3,8-divinyl protochlorophyllide a, an intermediate that contains a fifth ring (ring E), characteristic of all chlorophylls. Finally, a combined action by 3,8-divinyl protochlorophyllide a 8-vinyl-reductase (NADPH) and protochlorophyllide reductase//NADPH dehydrogenase results in the light-dependent formation of chlorophyllide a.

This biosynthetic pathway, which occurs in all aerobic photosynthetic organisms, has been described through genetic analysis of bacterial mutants and in vitro reconstitution of individual reactions [PMID 9442890, 12242396, 14617630].

Anaerobic phototrophic bacteria possess a very similar pathway. However, the cyclase found in these organisms does not require molecular oxygen. A variant of the pathway found in anaerobic bacteria is described in 3,8-divinyl-chlorophyllide a biosynthesis II (anaerobic).

Steps:
1. uroporphyrinogen-III + 4 H+ => 4 CO2 + coproporphyrinogen III (EC 4.1.1.37; UROGENDECARBOX-RXN)
   enzyme: uroporphyrinogen decarboxylase, encoded by AT2G40490.1, AT3G14930.1; evidence: computational
2. coproporphyrinogen III + oxygen + 2 H+ => protoporphyrinogen IX + 2 CO2 + 2 H2O (EC 1.3.3.3; RXN0-1461)
   enzyme: coproporphyrinogen III oxidase, encoded by HEMF1 (AT1G03475.1); evidence: experimental. Note: The reaction stoichiometry has been experimentally determined using aerobic coproporphyrinogen oxidase from the yeast Saccharomyces cerevisiae [PMID 9251002].  The enzyme commission presents the following reaction for EC 1.3.3.3: coproporphyrinogen-III + O2 = protoporphyrinogen-IX + 2 CO2 The reaction as listed by the enzyme commission differs from the experimentally verified equation.  The reaction stoichiometry has been experimentally determined using aerobic coproporphyrinogen oxidase from the yeast Saccharomyces cerevisiae [PMID 9251002].  The enzyme commission presents the following reaction for EC 1.3.3.3: coproporphyrinogen-III + O2 = protoporphyrinogen-IX + 2 CO2 The reaction as listed by the enzyme commission differs from the experimentally verified equation.
   enzyme: coproporphyrinogen oxidase, encoded by AT4G03205.2; evidence: computational
3. protoporphyrinogen IX + 3 oxygen => protoporphyrin IX + 3 hydrogen peroxide (EC 1.3.3.4; PROTOPORGENOXI-RXN)
   enzyme: protoporphyrinogen oxidase, encoded by AT1G56000.1, AT5G14220.4, AT3G04650.1; evidence: computational
   enzyme: protoporphyrinogen oxidase, encoded by PPOX (AT4G01690.1); inhibited by acifluorfen; evidence: experimental, PMID 8982084. Note: The ICS of the diphenylester-type herbicide, acifluorfen, for the activity of PPOX was estimated at 800 nM [PMID 8982084].
4. ATP + protoporphyrin IX + Mg2+ + H2O => 3 H+ + Mg-protoporphyrin + phosphate + ADP (EC 6.6.1.1; RXN1F-20)
   enzyme: magnesium chelatase, encoded by AT4G18480.1, GUN5 (AT5G13630.1); evidence: computational
   enzyme: Mg chelatase, encoded by GUN5 (AT5G13630.1) + CHLD (AT1G08520.1) + AT4G18480.1; located in chloroplast; evidence: experimental, PMID 11172074
   enzyme: Mg chelatase, encoded by GUN5 (AT5G13630.1) + CHLD (AT1G08520.1) + AT5G45930.1; located in chloroplast; evidence: computational
5. S-adenosyl-L-methionine + Mg-protoporphyrin => S-adenosyl-L-homocysteine + magnesium-protoporphyrin IX 13-monomethyl ester (EC 2.1.1.11; RXN-MG-PROTOPORPHYRIN-METHYLESTER-SYN)
   enzyme: S-adenosyl-L-methionine:Mg-protoporphyrin IX methyltransferase, encoded by AT4G25080.6; evidence: computational
   enzyme: magnesium protoporphyrin IX methyltransferase, encoded by CHLM (AT4G25080.3); evidence: experimental, PMID 11784318
6. magnesium-protoporphyrin IX 13-monomethyl ester + NADPH + H+ + oxygen => 131-hydroxy-magnesium-protoporphyrin IX 13-monomethyl ester + NADP+ + H2O (EC 1.14.13.81; RXN-5282)
   enzyme: magnesium protoporphyrin IX monomethyl ester cyclase, encoded by CHL27 (AT3G56940.1); located in chloroplast thylakoid membrane; evidence: experimental, PMID 14673103
   enzyme: magnesium-protoporphyrin-IX 13-monomethyl ester,NADPH:oxygen monooxygenase, encoded by AT5G58250.1; evidence: computational
7. 131-hydroxy-magnesium-protoporphyrin IX 13-monomethyl ester + NADPH + H+ + oxygen => 131-oxo-magnesium-protoporphyrin IX 13-monomethyl ester + NADP+ + 2 H2O (EC 1.14.13.81; RXN-5283)
   enzyme: 131-hydroxy-magnesium-protoporphyrin IX 13-monomethyl ester 13-dehydrogenase, encoded by AT5G58250.1; evidence: computational
   enzyme: magnesium protoporphyrin IX monomethyl ester cyclase, encoded by CHL27 (AT3G56940.1); located in chloroplast thylakoid membrane; evidence: experimental, PMID 14673103
8. 131-oxo-magnesium-protoporphyrin IX 13-monomethyl ester + oxygen + NADPH => 3,8-divinyl protochlorophyllide a + NADP+ + 2 H2O (EC 1.14.13.81; RXN-5284)
   enzyme: 131-oxo-magnesium-protoporphyrin IX 13-monomethyl ester dehydrogenase, encoded by AT5G58250.1; evidence: computational
   enzyme: magnesium protoporphyrin IX monomethyl ester cyclase, encoded by CHL27 (AT3G56940.1); located in chloroplast thylakoid membrane; evidence: experimental, PMID 14673103
9. 3,8-divinyl protochlorophyllide a + NADPH + H+ => NADP+ + 3,8-divinyl chlorophyllide a (EC 1.3.1.33; RXN-5285)
   no enzyme is linked to this step in the database

Genes (15): HEME2, HEME1, LIN2, hemf2, AT1G56000, HEMG2, AT3G04650, PPOX, CHLI1, GUN5, ALB1, CHLI2, CHLM, CRD1, EMB3143
